Type: protein
Organism: Homo sapiens

Curated causal relations that act on it:
- Ub:E2 (complex: E2 conjugating enzyme, Ubiquitin) up-regulates the activity of [this protein] by ubiquitination.
  Evidence (PMID 34199813; Homo sapiens): The ubiquitination process is mediated sequentially by three classes of enzymes consisting of a Ub-activating enzyme E1, a Ub-conjugating enzyme E2, and a Ub ligase E3. Ub is first activated by E1 in an adenosine 5′-triphosphate (ATP)-dependent manner t

Regulated entity: TMEM129
Identifier: A0AVI4
Protein name: E3 ubiquitin-protein ligase TM129